# protein phosphatase 1 regulatory subunit 12A
KEGG ortholog K06270
Symbol: PPP1R12A, MYPT1

Pathways:
  cGMP-PKG signaling pathway (map04022)
  cAMP signaling pathway (map04024)
  Vascular smooth muscle contraction (map04270)
  Focal adhesion (map04510)
  Platelet activation (map04611)
  Regulation of actin cytoskeleton (map04810)
  Oxytocin signaling pathway (map04921)
  Proteoglycans in cancer (map05205)

Diseases:
  Genitourinary and/or brain malformation syndrome (H02523)

Functional classification:
  KEGG Orthology (KO) > Brite Hierarchies > Protein families: metabolism > Protein phosphatases and associated proteins
  Protein phosphatases and associated proteins > Protein serine/threonine phosphatases > Phosphoprotein phosphatases (PPPs) > Protein phosphatase-1 > PP1-interacting proteins (PIPs)

Genes in model organisms:
  Homo sapiens (human): PPP1R12A
  Mus musculus (house mouse): Ppp1r12a
  Caenorhabditis elegans (nematode): mel-11
  Rattus norvegicus (rat): Ppp1r12a
  Danio rerio (zebrafish): ppp1r12a, zmp:0000001167

References:
  Shimizu H et al. Characterization of the myosin-binding subunit of smooth muscle myosin phosphatase. J Biol Chem 269:30407-11 (1994) PMID:7982954
  Grassie ME et al. The myosin phosphatase targeting protein (MYPT) family: a regulated mechanism for achieving substrate specificity of the catalytic subunit of protein phosphatase type 1delta. Arch Biochem Biophys 510:147-59 (2011) doi:10.1016/j.abb.2011.01.018
